Literature:
Involvement of a novel transcriptional activator and small RNA in post-transcriptional regulation of the glucose phosphoenolpyruvate phosphotransferase system. Vanderpool CK Molecular microbiology 2004 Nov, PMID 15522088
The novel transcription factor SgrR coordinates the response to glucose-phosphate stress. Vanderpool CK Journal of bacteriology 2007 Mar, PMID 17209026

These are the curators' notes on the SEED subsystem Sugar-phosphate stress regulation.